Regulon: rcsA regulon
Organism: Escherichia coli K-12 MG1655
Source: CoryneRegNet 7
Regulator gene: b1951, DNA-binding transcriptional activator RcsA

Activated targets (10):
- rcsA (b1951), DNA-binding transcriptional activator RcsA: site TAGTGAATTGCCATT and TAAGGATTATCCGAA, experimental (RegulonDB)
Operon starting at b2062
  - wcaB (b2058), colanic acid biosynthesis acetyltransferase WcaB: experimental (RegulonDB)
  - wza (b2062), outer membrane polysaccharide export protein Wza: site TAAGTGTCATTCAAT and TTAGGAGTTTCTTTA, experimental (RegulonDB)
  - wzc (b2060), protein-tyrosine kinase Wzc: experimental (RegulonDB)
  - wcaA (b2059), UDP-glucuronate:2-O-Ac-beta-D-Gal-(1->3)-alpha-L-Fuc-(1->4)-2/3-O-Ac-alpha-L-Fuc-(1->3)-beta-D-Glc-PP-Und beta-(1,3)-glucuronosyltransferase: experimental (RegulonDB)
  - wzb (b2061), protein-tyrosine phosphatase: experimental (RegulonDB)
Operon starting at b4026
  - yjbH (b4029), putative lipoprotein YjbH: experimental (RegulonDB)
  - yjbG (b4028), capsule biosynthesis GfcC family protein YjbG: experimental (RegulonDB)
  - yjbE (b4026), uncharacterized protein YjbE: site TGAGGTTAATCCTAA, experimental (RegulonDB)
  - yjbF (b4027), lipoprotein YjbF: experimental (RegulonDB)

Repressed targets (6):
Operon starting at b1892
  - flhC (b1891), DNA-binding transcriptional dual regulator FlhC: experimental (RegulonDB)
  - flhD (b1892), DNA-binding transcriptional dual regulator FlhD: site TAAGATTTTTCCTAA, experimental (RegulonDB)
Operon starting at b1040
  - csgG (b1037), curli secretion channel: experimental (RegulonDB)
  - csgD (b1040), DNA-binding transcriptional dual regulator CsgD: experimental (RegulonDB)
  - csgF (b1038), curli assembly component CsgF: experimental (RegulonDB)
  - csgE (b1039), curli assembly component CsgE: experimental (RegulonDB)
